# pyruvate kinase isozymes R/L
KEGG ortholog K12406
Symbol: PKLR
EC: 2.7.1.40

## Reactions catalysed
- ATP + Pyruvate <=> ADP + Phosphoenolpyruvate (R00200)
- GTP + Pyruvate <=> GDP + Phosphoenolpyruvate (R00430)
- dATP + Pyruvate <=> dADP + Phosphoenolpyruvate (R01138)
- dGTP + Pyruvate <=> dGDP + Phosphoenolpyruvate (R01858)
- Nucleoside triphosphate + Pyruvate <=> NDP + Phosphoenolpyruvate (R02320)

## Pathways
- Glycolysis / Gluconeogenesis (map00010)
- Pyruvate metabolism (map00620)
- Metabolic pathways (map01100)
- Biosynthesis of secondary metabolites (map01110)
- Carbon metabolism (map01200)
- Biosynthesis of amino acids (map01230)
- Insulin signaling pathway (map04910)
- Type II diabetes mellitus (map04930)
- Non-alcoholic fatty liver disease (map04932)
- Maturity onset diabetes of the young (map04950)

## Modules
- Glycolysis (Embden-Meyerhof pathway), glucose => pyruvate (M00001)
- Glycolysis, core module involving three-carbon compounds (M00002)

## Diseases
- Pyruvate kinase deficiency (H01096)
- Elevated adenosine triphosphate of erythrocytes (H02907)
- Congenital nonspherocytic hemolytic anemia (H02999)

## Functional classification
- KEGG Orthology (KO) > Brite Hierarchies > Protein families: signaling and cellular processes > Exosome
- Enzymes > 2. Transferases > 2.7  Transferring phosphorus-containing groups > 2.7.1  Phosphotransferases with an alcohol group as acceptor > 2.7.1.40  pyruvate kinase
- Exosome > Exosomal proteins > Exosomal proteins of other body fluids (saliva and urine)

## Genes in model organisms
- Homo sapiens (human): PKLR
- Mus musculus (house mouse): Pklr
- Rattus norvegicus (rat): Pklr

## Cross-references
- GO: 0004743

## References
- Tani K et al. Human liver type pyruvate kinase: complete amino acid sequence and the expression in mammalian cells. Proc Natl Acad Sci U S A 85:1792-5 (1988) PMID:3126495
- Kanno H et al. cDNA cloning of human R-type pyruvate kinase and identification of a single amino acid substitution (Thr384----Met) affecting enzymatic stability in a pyruvate kinase variant (PK Tokyo) associated with hereditary hemolytic anemia. Proc Natl Acad Sci U S A 88:8218-21 (1991) PMID:1896471
